RHEA:66716: 6-deoxy-6-sulfo-D-fructose transaldolase

Enzyme classification: EC 2.2.1.14, 6-deoxy-6-sulfo-D-fructose transaldolase
Equation: 6-deoxy-6-sulfo-D-fructose + D-glyceraldehyde 3-phosphate = D-fructose 6-phosphate + (2S)-3-sulfolactaldehyde
Left side:
- 6-deoxy-6-sulfo-D-fructose [6-deoxy-6-sulfo-D-fructofuranose(1−)]: CHEBI:77133; formula C6H11O8S, charge -1; SMILES O=S(=O)([O-])C[C@H]1OC(O)(CO)[C@@H](O)[C@@H]1O
- D-glyceraldehyde 3-phosphate [D-glyceraldehyde 3-phosphate(2−)]: CHEBI:59776; formula C3H5O6P, charge -2; SMILES O=C[C@H](O)COP(=O)([O-])[O-]
Right side:
- D-fructose 6-phosphate [D-fructofuranose 6-phosphate(2−)]: CHEBI:61527; formula C6H11O9P, charge -2; SMILES O=P([O-])([O-])OC[C@H]1OC(O)(CO)[C@@H](O)[C@@H]1O
- (2S)-3-sulfolactaldehyde [L-3-sulfolactaldehyde(1−)]: CHEBI:90109; formula C3H5O5S, charge -1; SMILES O=C[C@H](O)CS(=O)(=O)[O-]
Reaction SMILES (left to right): O=S(=O)([O-])C[C@H]1OC(O)(CO)[C@@H](O)[C@@H]1O.[H]C(=O)[C@H](O)COP(=O)([O-])[O-]>>O=P([O-])([O-])OC[C@H]1OC(O)(CO)[C@@H](O)[C@@H]1O.[H]C(=O)[C@H](O)CS(=O)(=O)[O-]
Status: approved, chemically balanced.
Cross-references: MetaCyc RXN-22106

Enzymes curated in Swiss-Prot (2 proteins, 2 organisms):
- Priestia aryabhattai (Bacillus aryabhattai): sftT, 6-deoxy-6-sulfo-D-fructose transaldolase (A0A7W3N5X5; physiological direction left-to-right; experimental; PMID:32919372)
- Priestia megaterium (strain ATCC 12872 / QMB1551) (Bacillus megaterium): sqvA, 6-deoxy-6-sulfo-D-fructose transaldolase (D5E1T2; physiological direction left-to-right; experimental; PMID:33036753, PMID:36805128)

Literature: PMID:32919372
